Pathway: protoporphyrin-IX biosynthesis
Organism: Campylobacter jejuni subsp. jejuni serotype O:2 (strain ATCC 700819 / NCTC 11168)

Class: Porphyrin-containing compound metabolism

Sub-pathway: 5-aminolevulinate from L-glutamyl-tRNA(Glu)
Step 1 of 2: Glutamyl-tRNA reductase, gene hemA (Cj0542), UniProt Q9PHX2, EC 1.2.1.70
  (S)-4-amino-5-oxopentanoate + tRNA(Glu) + NADP(+) = L-glutamyl-tRNA(Glu) + NADPH + H(+) [RHEA:12344]
  Evidence for the pathway: by sequence model
Step 2 of 2: Glutamate-1-semialdehyde 2,1-aminomutase, gene hemL (Cj0853), UniProt Q9PP70, EC 5.4.3.8
  (S)-4-amino-5-oxopentanoate = 5-aminolevulinate [RHEA:14265]
  Cofactors: pyridoxal 5'-phosphate
  Location: Cytoplasm
  Evidence for the pathway: by sequence model

Sub-pathway: coproporphyrinogen-III from 5-aminolevulinate
Step 2 of 4: Porphobilinogen deaminase, gene hemC (Cj0545), UniProt Q9PHW9, EC 2.5.1.61
  4 porphobilinogen + H2O = hydroxymethylbilane + 4 NH4(+) [RHEA:13185]
  Cofactors: dipyrromethane
  Function: Tetrapolymerization of the monopyrrole PBG into the hydroxymethylbilane pre-uroporphyrinogen in several discrete steps.
Step 4 of 4: Uroporphyrinogen decarboxylase, gene hemE (Cj1243), UniProt Q9PN54, EC 4.1.1.37
  uroporphyrinogen III + 4 H(+) = coproporphyrinogen III + 4 CO2 [RHEA:19865]
  Location: Cytoplasm
  Evidence for the pathway: by sequence model
